Pathway figure: Overview of neuropathies affecting pain pathways.Notes: C and AD fibers are affected by diabetes, drugs, and alcohol (and its metabolite acetaldehyde), whereas large, myelinated AA and AB fibers are affected by drugs and thiamine deficiency
Paper: An integrated perspective on diabetic, alcoholic, and drug-induced neuropathy, etiology, and treatment in the US. Lily Zeng, et al. J Pain Res. 2017;10:219-228. PMC5268333, Figure 1

Caption: Overview of neuropathies affecting pain pathways.Notes: C and Aδ fibers are affected by diabetes, drugs, and alcohol (and its metabolite acetaldehyde), whereas large, myelinated Aα and Aβ fibers are affected by drugs and thiamine deficiency. Channels (sodium, calcium) and receptors (NMDA, serotonin, adrenergic, opioid) along the pain pathway serve as drug targets for treatment of chronic neuropathic pain.Abbreviations: NMDA, N-methyl-d-aspartate; AMPA, α-amino-3-hydroxy-5-methyl-4-isoxazolepropionic acid; TRP, transient receptor potential; CGRP, calcitonin gene-related peptide.
